BHB decreases ROS production, increases antioxidant defenses, and increases neurotransmitter synthesis
The Mechanisms by Which the Ketone Body D-β-Hydroxybutyrate May Improve the Multiple Cellular Pathologies of Parkinson's Disease. Nicholas G. Norwitz, et al. Front Nutr. 2019;6:63. PMC6527784, F3

βHB decreases ROS production, increases antioxidant defenses, and increases neurotransmitter synthesis. βHB oxidizes the Q/QH2 couple to decrease the transfer of electrons from QH2 to oxygen by reverse electron transport at complex I (CI) and, thus, decrease the production of superoxide (O2•) radicals. βHB generates NADPH by (i) increasing the transfer of hydride ions from NADH to NADP+, (ii) inhibiting glycolysis, thus increasing pentose phosphate pathway flux, and (iii) increasing citrate-pyruvate and citrate-isocitrate cycle flux. NADPH, in turn, supports antioxidant defenses, including improving (reducing) the glutathione (GSH-GSSG), thioredoxin (TRX), and vitamins C and E reduced to oxidized ratios. NADPH reduces dihydrobiopterin (BH2) into tetrahydrobiopterin (BH4) and, thereby, increases the synthesis of the neurotransmitters dopamine, noradrenaline, serotonin, and melatonin.
